Possible Homo sapiens genes, matched automatically to the figure's text: AIMP2, SRC, FGR, FYN, YES1, TNFSF11, AKT1, AKT2, AKT3, EPHB2, MAPK1, MAPK3, TNFRSF11A, NFKB1, RELA, RELB, REL, NFKB2, ITK, SLC22A3, CRK, MAPK14, GRAP2, AHSA1, POLDIP2, MAPK11, MAPK12, MAPK13, MAPK8, MAPK9, MAPK10

Caption: RANK pathway contributes to ET resistance. RANK activation by RANKL activates a signaling cascade that involves several downstream pathways, such as NFκB, AKT, ERK, and MAPK. RANK OE breast tumors are more aggressive, presenting a staminal and mesenchymal phenotype, with increased invasion and metastatic ability. RANKL-RANK pathway activation induces ET resistance through NFκB activation and/or other mechanisms yet to be clarified. Inhibition of RANK pathway signaling, either by blocking RANKL, inhibiting downstream mediators like NFκB, or using senolytic drugs to overcome RANK-induced senescence, may contribute to avoiding or circumventing ET resistance
Paper: Exploring new pathways in endocrine-resistant breast cancer. Inês Soares de Pinho, et al. Explor Target Antitumor Ther. 2022;3(3):337-361. PMC9400750, F5
Pathway figure: Exploring new pathways in endocrine-resistant breast cancer
